Glycolysis
The ERK and JNK pathways in the regulation of metabolic reprogramming. Salvatore Papa, et al. Oncogene. 2019;38(13):2223-2240. PMC6398583, F1

Schematic diagram of glycolysis. Schematic drawing shows the steps and specific enzymes of the glycolytic pathway that converts glucose in pyruvate through a series of enzymatic reactions catalyzed by hexokinase (HK), phosphoglucose isomerase (PGI), phosphofructokinase (PFK), aldolase (ALDOA), glyceraldehyde 3 phosphate dehydrogenase (GAPDH), phosphoglycerate kinase (PGK), phosphoglycerate mutase (PGM), enolase (ENO), and pyruvate kinase (PK). Lactate dehydrogenase (LDH) converts pyruvate in lactate. Shown are also the biosynthetic pathways that originate from glycolytic intermediates

Text mining of the figure suggests these Mus musculus genes: Hk, Aldoa, Gapdh, pk, Cle
